ERK and (B) Ras signaling pathways were hyperactivated in the biopsy CCA tissue
High-Throughput Mutation Data Now Complement Transcriptomic Profiling: Advances in Molecular Pathway Activation Analysis Approach in Cancer Biology. Anton Buzdin, et al. Cancer Inform. 2019;18:1176935119838844. PMC6434430, F3

(A) ERK and (B) Ras signaling pathways were hyperactivated in the biopsy CCA tissue. Visualization was provided by Oncobox software. The pathways are shown as an interacting network, where green arrows indicate activation and red arrows indicate inhibition. Color depth of each node of the network corresponds to the logarithms of the case-to-normal (CNR) expression rate for each node, where “normal” is a geometric average between normal tissue samples, and the scale represents extent of up-/down-regulation. The molecular targets of sorafenib and pazopanib are shown by black arrows. ERK indicates extracellular signal-regulated kinase; CCA, cholangiocarcinoma.

Possible Homo sapiens genes, matched automatically to the figure's text: MAPK1, KRAS, NRAS, MAPK3, HRAS
